Pathway figure: Primary regulatory networks
Paper: Optimization and Corroboration of the Regulatory Pathway of p42.3 Protein in the Pathogenesis of Gastric Carcinoma. Yibin Hao, et al. Comput Math Methods Med. 2015;2015:683679. PMC4463992, Figure 2
Text mining of the figure suggests these Homo sapiens genes: S100A11, SP1, CENPB, S100A2, RHO, VHL
